Ozagrel sodium (JP19)
KEGG drug D01684
Also called: Ozapen (TN)

Properties
- Formula: C13H11N2O2. Na
- Exact mass: 250.0718
- Mol weight: 250.23

Efficacy
- Anticoagulant, Platelet aggregation inhibitor, Thromboxane A2 (TXA2) synthase inhibitor

Targets
- TBXAS1 (CYP5A1)

Pathways of the targets
- Arachidonic acid metabolism (hsa00590)
- Platelet activation (hsa04611)

Class
- Blood modifier agent
- DG01950  Antithrombotic agent
- DG01712  Antiplatelet agent
- DG01516  Thromboxane A2 synthase inhibitor

Classification
- Therapeutic category of drugs in Japan > 2  Agents affecting individual organs > 21  Cardiovascular agents > 219  Miscellaneous > 2190  Miscellaneous
- Therapeutic category of drugs in Japan > 3  Agents affecting metabolism > 39  Other agents affecting metabolism > 399  Miscellaneous > 3999  Others
- Drug groups > Blood modifier agent > DG01950  Antithrombotic agent > DG01712  Antiplatelet agent > DG01516  Thromboxane A2 synthase inhibitor > DG01256  Ozagrel
- Target-based classification of drugs > Enzymes > Isomerases (EC5) > Thromboxane-A synthase > TBXAS1 (CYP5A1)
- Drugs listed in the Japanese Pharmacopoeia > Chemicals

Comment
- Therapeutic category: 2190 3999
- Chemical structure group: DG01256
- Product (DG01256): D01683<JP> D01684<JP>

Cross-references
- CAS: 189224-26-8
- PubChem: 7848747
- LigandBox: D01684
- NIKKAJI: J195.867D
